# Tropomyosins
Organism: Homo sapiens
Source: HGNC, mainclass

Members (4):
- TPM1, TPM2, TPM3, TPM4